Possible Homo sapiens genes, matched automatically to the figure's text: PTBP1, ECHS1, PGK1

Caption: In CRC, PTBP1 acylation upregulates the PKM2/PKM1 ratio, promoting glycolysis and lactate production. In breast cancer, ECHS1 inhibits mitochondrial pyruvate metabolism by suppressing PGK1 crotonylation, while promoting glycolysis and the TCA cycle, jointly driving tumor progression. In GBM, H4Kcr inhibits the IFN signaling pathway and CD8+ T cell infiltration by suppressing H3K27ac, promoting tumor immune escape
Paper: Post-translational modifications at the crossroads of cancer metabolism and immune regulation: therapeutic opportunities and challenges. Jiahua Liu, et al. Int J Surg. 2026 Jan;112(1). PMC12825722, F6
Pathway figure: In CRC, PTBP1 acylation upregulates the PKM2/PKM1 ratio, promoting glycolysis and lactate production
